Depiction of glucose entry into a cell and, subsequently, the hexosamine biosynthetic pathway (HBP)
O-GlcNAc and the Cardiovascular System. Sujith Dassanayaka, et al. Pharmacol Ther. 2014 Apr;142(1):62-71. PMC3943723, F1

Depiction of glucose entry into a cell and, subsequently, the hexosamine biosynthetic pathway (HBP). The four reactions and enzymes of the HBP are indicated along with corresponding inhibitors (red). The formation of UDP-GlcNAc, the donor for the O-GlcNAc modification, is the final product of the HBP. O-GlcNAc can be added to protein substrates via OGT. Conversely, OGA functions to remove this moiety. Inhibitors are highlighted in red and juxtaposed with their targets.

Candidate Homo sapiens genes, from OCR of the figure and alias matching: GFPT1, OGT
